Stard10 (MGI:MGI:1860093)
Organism: Mus musculus
Type: Gene Ontology causal activity model

Annotated activities:
- Stard10 acts causally upstream of or within bile acid secretion (occurs in liver) [PMID 23200860]
- Stard10 acts causally upstream of or within positive regulation of peroxisome proliferator activated receptor signaling pathway (occurs in liver) [PMID 23200860]
Other statements:
- Stard10 (located in cytosol (part of liver)) [PMID 23200860]
- Stard10 (located in intercellular canaliculus (part of liver)) [PMID 23200860]
- Stard10 (located in membrane (part of liver)) [PMID 23200860]
- Stard10 (located in microvillus (part of small intestine)) [PMID 23200860]